(GlcA)1 (GlcN)1 (S)1
KEGG glycan G09765

Properties:
Mass: 435.4
Composition: (GlcA)1 (GlcN)1 (S)1

Cross-references:
CCSD
:
41420
48095
50671
